Olfr464 (MGI:MGI:3030298)
GO-CAM causal activity model. Organism: Mus musculus.

Annotated activities:
- Or4d1 acts causally upstream of or within G protein-coupled receptor signaling pathway [sequence alignment: PMID 14611657]
- Or4d1 acts causally upstream of or within sensory perception of smell [sequence alignment: PMID 14611657]
- Or4d1 has olfactory receptor activity [sequence alignment: PMID 14611657]
Other statements:
- Or4d1 (located in membrane) [sequence alignment: PMID 14611657]